Pathway figure: Pentose phosphate pathway (PPP) is associated with several cancer- and cell-proliferation-related signalling cascades
Paper: The return of metabolism: biochemistry and physiology of the pentose phosphate pathway. Anna Stincone, et al. Biol Rev Camb Philos Soc. 2015 Aug;90(3):927-963. PMC4470864, F6
Text mining of the figure suggests these Homo sapiens genes: ATM, TIGAR, F2

Caption: The pentose phosphate pathway (PPP) is associated with several cancer- and cell-proliferation-related signalling cascades. The p53 pathway can stimulate the PPP by inhibiting phosphofructokinase 1 (PFK1) through TP53-induced glycolysis and apoptosis regulator (TIGAR), and by inhibiting glucose 6-phosphate dehydrogenase (G6PDH). This enzyme is also targeted by the ataxia telangiectasia mutated (ATM) kinase, which increases G6PDH activity by phosphorylating heat shock protein 27 (HSP27), and an NAD-dependent deacetylase (SirT2), which acts on this enzyme directly by de-acetylation. All three mechanisms activate the oxidative branch of the PPP, which is also controlled by the mammalian target of rapamycin complex 1 (mTOR) pathway. Cancer signalling mechanisms operate alongside allosteric and metabolic regulation. For instance, reduced pyruvate kinase PKM2 activity leading to triosephosphate isomerase (TPI) inhibition increases the carbohydrate flux towards the PPP, achieving a metabolic self-regulation that counteracts oxidative stress. The activity of the PPP itself has an influence on cancer signalling pathways. The antioxidant capacity of the PPP modulates proto-oncogene k-ras-driven tumourigenesis; concurrently, reactive oxygen species (ROS) can potentiate the oncogenic activity of k-ras (the two opposing regulations are highlighted). The PPP has also been associated with drug resistance and hypoxia. Depending on the sensitivity to imatinib, chronic myeloid leukaemia (CML) cells can either exhibit reduced (sensitive cells) or increased (resistant cells) transketolase (TKL) activity after hypoxia-inducible transcription factor 1 (HIF-1) activation. F 2,6-BP, fructose 2,6-biphosphatase; P13K (Phosphatidylinositol-3-kinase), Akt (protein kinase B); PEP, phosphoenolpyruvate.
